Source: MetaCyc pathway diagram

Processes:
1. O2 + (S)-reticuline => H+ + hydrogen peroxide + (S)-scoulerine
   catalysed by: berberine bridge enzyme; berberine bridge enzyme [vacuole] (inhibited by (S)-coreximine [vacuole], EDTA [vacuole], (S)-norreticuline [vacuole], o-phenanthroline [vacuole], berberine [vacuole], jatrorrhizine [vacuole], diethyldithiocarbamate [vacuole], (S)-scoulerine [vacuole])
2. (S)-scoulerine + NADPH + H+ + O2 => NADP+ + S-cheilanthifoline + 2 H2O
   catalysed by: (S)-chelanthifoline synthase; (S)- cheilanthifoline synthase
3. NADPH + O2 + H+ + S-cheilanthifoline => NADP+ + S-stylopine + 2 H2O
   catalysed by: (S)-nandinine synthase / stylopine synthase; stylopine synthase; (S)-stylopine synthase; benzylisoquinoline synthase
4. S-stylopine + SAM => (S)-cis-N-methylstylopine + SAH
   catalysed by: tetrahydroprotoberberine-cis-N-methyltransferase (inhibited by SAH); canadine N-methyltransferase / tetrahydroprotoberberine cis-N-methyltransferase (inhibited by Co2+, Ca2+, Ni2+, Mn2+)
5. O2 + NADPH + (S)-cis-N-methylstylopine => H2O + protopine + NADP+
   catalysed by: (S)-cis-N-methylstylopine 14-hydroxylase/(S)-N-methylcanadine 14-monooxygenase; (S)-cis-N-methylstylopine 14-hydroxylase/(S)-N-methylcanadine 14-hydroxylase
6. protopine + NADPH + H+ + O2 => NADP+ + 6-hydroxyprotopine + H2O
   catalysed by: allocryptopine 6-hydroxylase / protopine-6-hydroxylase (inhibited by prochloraz, ketoconazole, metyrapone, cytochrome c)
7. 6-hydroxyprotopine => 2 H2O + dihydrosanguinarine
8. dihydrosanguinarine + NADPH + H+ + O2 => NADP+ + H2O + 10-hydroxydihydrosanguinarine
   catalysed by: dihydrosanguinarine-10-hydroxylase
9. 10-hydroxydihydrosanguinarine + SAM => dihydrochelirubine + H+ + SAH
   catalysed by: 10-hydroxydihydrosanguinarine-10-O-methyltransferase
10. O2 + H+ + dihydrochelirubine + NADPH => NADP+ + 12-hydroxydihydrochelirubine + H2O
   catalysed by: dihydrochelirubine-12-hydroxylase
11. 12-hydroxydihydrochelirubine + SAM => dihydromacarpine + H+ + SAH
   catalysed by: 12-hydroxydihydrochelirubine-12-O-methyltransferase
12. H+ + dihydromacarpine + O2 => hydrogen peroxide + macarpine
   catalysed by: dihydrobenzophenanthridine oxidase
13. O2 + H+ + dihydrochelirubine => hydrogen peroxide + chelirubine
   catalysed by: dihydrobenzophenanthridine oxidase
14. NAD(P)+ + dihydrochelirubine => NAD(P)H + chelirubine
15. H+ + O2 + dihydrosanguinarine => hydrogen peroxide + sanguinarine
   catalysed by: dihydrobenzophenanthridine oxidase (needs or is activated by Cu2+) (inhibited by diethyldithiocarbamate, azide, L-dithiothreitol, 2-mercaptoethanol, potassium cyanide); dihydrobenzophenanthridine oxidase (inhibited by morin, dicoumarol)
16. dihydrosanguinarine + NAD(P)+ => NAD(P)H + sanguinarine
17. (S)-scoulerine + O2 + H+ + NADPH => NADP+ + 2 H2O + (S)-nandinine
   catalysed by: (S)-nandinine synthase / stylopine synthase; benzylisoquinoline synthase

This is the pathway sanguinarine and macarpine biosynthesis

Identifier: PWY-5287
